# Fosinopril (INN)
KEGG drug D07992
Also called: Monopril (TN)

Properties
- Formula: C30H46NO7P
- Exact mass: 563.3012
- Mol weight: 563.66

Efficacy
- Antihypertensive, Angiotensin-converting enzyme inhibitor

Targets
- ACE (CD143)

Pathways of the targets
- Renin-angiotensin system (hsa04614)

Class
- Cardiovascular agent
- DG01925  Renin-angiotensin system inhibitor
- DG01501  Angiotensin-converting enzyme inhibitor
- DG03231  Antihypertensive
- DG01501  Angiotensin-converting enzyme inhibitor

Classification
- Anatomical Therapeutic Chemical (ATC) classification > C CARDIOVASCULAR SYSTEM > C09 AGENTS ACTING ON THE RENIN-ANGIOTENSIN SYSTEM > C09A ACE INHIBITORS, PLAIN > C09AA ACE inhibitors, plain > C09AA09 Fosinopril
- Drug groups > Cardiovascular agent > DG01925  Renin-angiotensin system inhibitor > DG01501  Angiotensin-converting enzyme inhibitor > DG00341  Fosinopril
- Drug groups > Cardiovascular agent > DG03231  Antihypertensive > DG01501  Angiotensin-converting enzyme inhibitor > DG00341  Fosinopril
- Target-based classification of drugs > Peptidases and inhibitors > Metallo peptidases > Family M2 > ACE (CD143)
- Prodrugs [br08324.html]

Comment
- Active form of prodrug: Fosinoprilat
- Same as: C07016
- ATC code: C09AA09
- Chemical structure group: DG00341
- Product (DG00341): D00622<US>
- Product (mixture): D10280<US>

Cross-references
- CAS: 98048-97-6
- PubChem: 96024686
- ChEBI: 5163
- LigandBox: D07992
- J-GLOBAL: J261.844C
